EC 4.2.3.81: exo-alpha-bergamotene synthase (BRENDA)
Reaction: (2E,6E)-farnesyl diphosphate = (-)-exo-alpha-bergamotene + diphosphate
Class: Lyases > Carbon-oxygen lyases > Acting on phosphates
Synonyms: LaBERS, SaSSy, SspiSy, SSy, SuSSy, TPS10
MetaCyc pathways: bergamotene biosynthesis I; santalene biosynthesis II

Protein:
- dwarf ylang ylang, grown in Singapore; Cananga odorata var. fruticosa [Jin 2015]
- E3W202; Santalum album [Jones 2011]
- E3W203; Santalum austrocaledonicum [Jones 2011]
- E3W204; Santalum spicatum [Jones 2011]
- Q2XSC4; Lavandula angustifolia [Landmann 2007]
- TPS10 (Q2NM15); Zea mays [Schnee 2006]
- TPS10 (Q2NM15) (cf. EC 4..2.3.47); Zea mays [Li 2015]

Natural substrates and products:
- Santalum album Ssy also accepts (2Z,6Z)-farnesyl diphosphate as substrate, producing a mixture of endo-alpha-bergamotene, alpha-santalene, (Z)-beta-farnesene, epi-beta-santalene, and beta-santalene. With substrate geranyl diphosphate, products are linalool, geraniol, and terpineol along with traces of alpha-pinene and camphene. The product profile resulting from incubations of SaSSy with (6E,6E)-farnesyl diphosphate resembles the authentic essential oil of Santalum album more closely than that of the (6Z,6Z)-farnesyl diphosphate incubations; Santalum album [Jones 2011]
- Santalum austrocaledonicum Ssy also accepts (2Z,6Z)-farnesyl diphosphate as substrate, producing a mixture of endo-alpha-bergamotene, alpha-santalene, (Z)-beta-farnesene, epi-beta-santalene, and beta-santalene. With substrate geranxyl diphosphate, products are linalool, geraniol, and terpineol along with traces of alpha-pinene and camphene; Santalum austrocaledonicum [Jones 2011]
- Santalum spicatum Ssy also accepts (2Z,6Z)-farnesyl diphosphate as substrate, producing a mixture of endo-alpha-bergamotene, alpha-santalene, (Z)-beta-farnesene, epi-beta-santalene, and beta-santalene. With substrate geranyl diphosphate, products are linalool, geraniol, and terpineol along with traces of alpha-pinene and camphene; Santalum spicatum [Jones 2011]
- enzyme CoTPS2 is multifunctional and novel TPS that catalyses the synthesis of three sesquiterpenes, beta-ylangene, beta-copaene, and beta-cubebene; Cananga odorata var. fruticosa [Jin 2015]
- enzyme TPS10 forms (E)-alpha-bergamotene and (E)-beta-farnesene along with 13 minor sesquiterpenes in herbivore-damaged leaves; Zea mays [Li 2015]
- (2E,6E)-farnesyl diphosphate -> (-)-exo-alpha-bergamotene + diphosphate; Lavandula angustifolia, Santalum album, Santalum austrocaledonicum, Santalum spicatum, Cananga odorata var. fruticosa, Zea mays [Landmann 2007, Jones 2011, Jin 2015, Li 2015]
- (2E,6E)-farnesyl diphosphate -> (-)-exo-alpha-bergamotene + diphosphate (after herbivory by lepidopteran larvae, maize releases a mixture of volatiles that is highly attractive to females of various parasitic wasp species. The terpene synthase TPS10 forms (E)-beta-farnesene, (E)-alpha-bergamotene, and other herbivory-induced sesquiterpene hydrocarbons from the substrate farnesyl diphosphate); Zea mays [Schnee 2006]
- (2E,6E)-farnesyl diphosphate -> exo-alpha-bergamotene + diphosphate (product: products are alpha-santalene, beta-, and epi-beta-santalene, alpha-exo-bergamotene, as well as traces of alpha- and beta-farnesene); Santalum spicatum [Jones 2011]
- (2E,6E)-farnesyl diphosphate -> exo-alpha-bergamotene + diphosphate (product: products are alpha-santalene, beta-, and epi-beta-santalene, exo-alpha-bergamotene, as well as traces of alpha- and beta-farnesene); Santalum album, Santalum austrocaledonicum [Jones 2011]

Substrates and products:
- Santalum album Ssy also accepts (2Z,6Z)-farnesyl diphosphate as substrate, producing a mixture of endo-alpha-bergamotene, alpha-santalene, (Z)-beta-farnesene, epi-beta-santalene, and beta-santalene. With substrate geranyl diphosphate, products are linalool, geraniol, and terpineol along with traces of alpha-pinene and camphene; Santalum album [Jones 2011]
- (2E,6E)-farnesyl diphosphate -> (-)-exo-alpha-bergamotene + diphosphate; Zea mays [Schnee 2006]
- (2E,6E)-farnesyl diphosphate -> (-)-exo-alpha-bergamotene + diphosphate (when incubated in the presence of 10 mM Mg2+ the enzyme converts (2E,6E)-farnesyl diphosphate into alpha-santalene, beta-santalene and epi-beta-santalene,alpha-exo-bergamotene, as well as traces of alpha-farnesene and beta-farnesene. Incubations with Mn2+ yields mainly alpha-exo-bergamotene); Santalum album, Santalum austrocaledonicum, Santalum spicatum [Jones 2011]
- (2E,6E)-farnesyl diphosphate -> exo-alpha-bergamotene + diphosphate (product: products are alpha-santalene, beta-, and epi-beta-santalene, exo-alpha-bergamotene, as well as traces of alpha- and beta-farnesene); Santalum spicatum [Jones 2011]

Metals and ions:
- Mg2+ (product formation is highest in the presence of the cofactor Mg2+ with product concentration peaking at 50 mM); Lavandula angustifolia [Landmann 2007]
- Mg2+ (required); Santalum album, Santalum austrocaledonicum, Santalum spicatum [Jones 2011]
- Mg2+ (required, enzyme CoTPS3 has the conserved aspartate-rich motif (DDXXD) and NSE/DTE motifs that chelate divalent metal ions, typically Mg2+, in the C-terminal domain); Cananga odorata var. fruticosa [Jin 2015]
- Mg2+ (when incubated in the presence of 10 mM Mg2+ the enzyme converts (E,E)-farnesyl diphosphate into alpha-santalene, beta-santalene and epi-beta-santalene,alpha-exo-bergamotene, as well as traces of alpha-farnesene and beta-farnesene. Incubations with Mn2+ yields mainly alpha-exo-bergamotene); Santalum album, Santalum austrocaledonicum, Santalum spicatum [Jones 2011]
- Mn2+ (incubation in presence of Mn2+ yields mainly alpha-exo-bergamotene); Santalum austrocaledonicum, Santalum spicatum [Jones 2011]
- Mn2+ (the assays with Mn2+ shows highest activity at 0.05 mM with 49% of the maximum product level); Lavandula angustifolia [Landmann 2007]
- Mn2+ (when incubated in the presence of 10 mM Mg2+ the enzyme converts (E,E)-farnesyl diphosphate into alpha-santalene, beta-santalene and epi-beta-santalene,alpha-exo-bergamotene, as well as traces of alpha-farnesene and beta-farnesene. Incubations with Mn2+ yields mainly alpha-exo-bergamotene); Santalum album, Santalum austrocaledonicum, Santalum spicatum [Jones 2011]

KM:
- 0.0014 mM for (2E,6E)-farnesyl diphosphate (30°C, pH 8.0); Santalum album, Santalum austrocaledonicum, Santalum spicatum [Jones 2011]
- 0.0014 mM for (2E,6E)-farnesyl diphosphate (pH 7.4, 25°C); Santalum album, Santalum austrocaledonicum, Santalum spicatum [Jones 2011]
- 0.0047 mM for (2E,6E)-farnesyl diphosphate (pH 7.5, 23°C); Lavandula angustifolia [Landmann 2007]

kcat:
- 0.033 s-1 for (2E,6E)-farnesyl diphosphate (pH 7.5, 23°C); Lavandula angustifolia [Landmann 2007]
- 0.34 s-1 for (2E,6E)-farnesyl diphosphate (30°C, pH 8.0); Santalum album [Jones 2011]
- 0.34 s-1 for (2E,6E)-farnesyl diphosphate (pH 7.4, 25°C); Santalum album [Jones 2011]
- 0.91 s-1 for (2E,6E)-farnesyl diphosphate (30°C, pH 8.0); Santalum austrocaledonicum [Jones 2011]
- 0.91 s-1 for (2E,6E)-farnesyl diphosphate (pH 7.4, 25°C); Santalum austrocaledonicum [Jones 2011]
- 2.6 s-1 for (2E,6E)-farnesyl diphosphate (30°C, pH 8.0); Santalum spicatum [Jones 2011]
- 2.6 s-1 for (2E,6E)-farnesyl diphosphate (pH 7.4, 25°C); Santalum spicatum [Jones 2011]

kcat/KM:
- 0.7 mM-1 s-1 for (2E,6E)-farnesyl diphosphate (pH 7.5, 23°C); Lavandula angustifolia [Landmann 2007]
- 1857 mM-1 s-1 for (2E,6E)-farnesyl diphosphate (pH 7.4, 25°C); Santalum spicatum [Jones 2011]
- 242.9 mM-1 s-1 for (2E,6E)-farnesyl diphosphate (pH 7.4, 25°C); Santalum album [Jones 2011]
- 650 mM-1 s-1 for (2E,6E)-farnesyl diphosphate (pH 7.4, 25°C); Santalum austrocaledonicum [Jones 2011]

Function:
- the region from -300 to -200 of the maize TPS10 promoter is both necessary and sufficient for its inducibility by herbivory, the herbivore- and jasmonate-responsive AP2/ERF transcription factor EREB58 is a positive regulator of TPS10 expression and TPS10 volatile emission in maize, and plays a potential role in indirect defense against herbivores in maize, EREB58 binds directly to the GCC-box within the promoter fragment from -300 to -200 and promotes TPS10 expression, phylogenetic analysis, overview; Zea mays [Li 2015]
- evolution (the enzyme belongs to the terpene sythase superfamily, subfamily TPS-b. The arginine-tryptophan motif, R(R)X8W, present at the N-terminus of most mono-TPS and in some sesqui-TPS and di-TPS, is found in CoTPS3); Cananga odorata var. fruticosa [Jin 2015]
- malfunction (transgenic maize plants overexpressing EREB58 show constitutive overaccumulation of TPS10 transcripts and also two major TPS10 products, (E)-beta-farnesene and (E)-alpha-bergamotene. By contrast, the contents of these two sesquiterpenes are reduced in EREB58-RNAi transgenic lines, in which the expression of TPS10 is suppressed); Zea mays [Li 2015]
- metabolism (the enzyme is part of the biosynthesis of volatile organic compounds in flowers); Cananga odorata var. fruticosa [Jin 2015]
- metabolism (the herbivore-induced sesquiterpenes of maize are mainly produced by two terpene synthases, TPS10 and TPS23, which convert the substrate farnesyl diphosphate (FPP) into various structurally diverse products); Zea mays [Li 2015]
- physiological function (enzyme TPS10 forms (E)-alpha-bergamotene and (E)-beta-farnesene along with 13 minor sesquiterpenes in herbivore-damaged leaves); Zea mays [Li 2015]
- physiological function (recombinant CoTPS3 catalysed the conversion of farnesyl pyrophosphate to alpha-bergamotene, from farnesyl diphosphate. The enzyme is part of the biosynthesis of volatile organic compounds (VOCs) in flowers. Floral scents are a key factor in plant-insect interactions and are vital for successful pollination. The scented flowers of Cananga odorata var. fruticosa are analysed by GC-MS and a total of 49 VOCs are identified at four different stages of flower development. The bulk of these VOCs are terpenes, mainly sesquiterpenes); Cananga odorata var. fruticosa [Jin 2015]

Expression:
- up-regulated (expressed in response to herbivore attack and is regulated at the transcript level); Zea mays [Schnee 2006]
- up-regulated (jasmonate induction of gene TPS10. The region from -300 to -200 of the maize TPS10 promoter is both necessary and sufficient for its inducibility by herbivory, phylogenetic analysis identifies the herbivore- and jasmonate-responsive AP2/ERF transcription factor EREB58 as a candidate regulator of TPS10 in maize, EREB58 binds directly to the GCC-box within the promoter fragment from -300 to -200 and promotes TPS10 expression); Zea mays [Li 2015]

Localisation:
- cytosol; Cananga odorata var. fruticosa [Jin 2015]

Source tissue:
- the enzyme expression increases from flower buds, over undeveloped small flowers to mature green flowers, and decline in mature yellow flowers; Cananga odorata var. fruticosa [Jin 2015]
- flower; Cananga odorata var. fruticosa [Jin 2015]
- flower bud; Cananga odorata var. fruticosa [Jin 2015]
- leaf (expression level of CoTPS3 is highest in mature green flowers); Cananga odorata var. fruticosa [Jin 2015]
- xylem; Santalum album, Santalum austrocaledonicum, Santalum spicatum [Jones 2011]

Variants:
- transgenic maize plants overexpressing EREB58 show constitutive overaccumulation of TPS10 transcripts and also two major TPS10 products, (E)-beta-farnesene and (E)-alpha-bergamotene; Zea mays [Li 2015]

Subunits:
- x * 65163, calculated from sequence; Santalum album [Jones 2011]
- x * 65268, calculated from sequence; Santalum austrocaledonicum [Jones 2011]
- x * 65407, calculated from sequence; Santalum spicatum [Jones 2011]
- x * 66000, SDS-PAGE of recombinant His-tagged protein; Santalum album [Jones 2011]

Molecular weight:
- 65163 Da (x * 65163, calculated from sequence); Santalum album [Jones 2011]
- 65268 Da (x * 65268, calculated from sequence); Santalum austrocaledonicum [Jones 2011]
- 65407 Da (x * 65407, calculated from sequence); Santalum spicatum [Jones 2011]
- 66000 Da; Santalum album [Jones 2011]

pH optimum:
- 7.4 (assay at); Santalum album, Santalum austrocaledonicum, Santalum spicatum, Cananga odorata var. fruticosa [Jones 2011, Jin 2015]
- 7.5 (assay at); Lavandula angustifolia [Landmann 2007]
- 8; Lavandula angustifolia [Landmann 2007]

Temperature optimum:
- 23 °C (assay at); Lavandula angustifolia [Landmann 2007]
- 25 °C (assay at); Santalum album, Santalum austrocaledonicum, Santalum spicatum [Jones 2011]
- 30 °C; Lavandula angustifolia [Landmann 2007]
- 30 °C (assay at); Cananga odorata var. fruticosa [Jin 2015]

Stability:
- bovine serum albumin stabilizes; Lavandula angustifolia [Landmann 2007]

Cloning:
- expression in Escherichia coli; Santalum album, Santalum austrocaledonicum, Santalum spicatum [Jones 2011]
- gene TPS10, identification of the region from -300 to -200 of the maize TPS10 promoter as both necessary and sufficient for its inducibility by herbivory through 5' deletion mapping in Arabidopsis thaliana. Gene EREB58 has a spatiotemporal expression pattern highly similar to that of TPS10; Zea mays [Li 2015]
- gene TPS3, sequence comparisons and phylogenetic analysis and tree, quantitative real-time PCR enzyme expression analysis, recombinant expression of His-tagged enzyme in Escherichia coli strain BL21(DE3)pLysS, transient and functional recombinant expression of YFP-tagged enzyme CoTPS2 in transgenic Nicotiana benthamiana leaves in cytosol under control of CaMV 35S promoter via Agrobacterium tumefaciens-mediated transfection method; Cananga odorata var. fruticosa [Jin 2015]
- heterologous expression of a His6-tagged protein in Escherichia coli; Santalum album, Santalum austrocaledonicum, Santalum spicatum [Jones 2011]
- overexpression of tps10 in Arabidopsis thaliana results in plants emitting high quantities of TPS10 sesquiterpene products identical to that released by maize; Zea mays [Schnee 2006]

Purification:
- recombinant His-tagged enzyme from Escherichia coli strain BL21(DE3)pLysS by nickel affinity chromatography; Cananga odorata var. fruticosa [Jin 2015]

Names used:
- CoTPS2; Cananga odorata var. fruticosa [Jin 2015]
- LaBERS; Lavandula angustifolia [Landmann 2007]
- SaSSy; Santalum album [Jones 2011]
- SspiSy; Santalum spicatum [Jones 2011]
- SSy; Santalum album, Santalum austrocaledonicum, Santalum spicatum [Jones 2011]
- SuSSy; Santalum austrocaledonicum [Jones 2011]
- TPS10; Zea mays [Schnee 2006, Li 2015]
- TPS2; Cananga odorata var. fruticosa [Jin 2015]

References:
[Landmann 2007] Landmann, C.; Fink, B.; Festner, M.; Dregus, M.; Engel, K.H.; Schwab, W. Cloning and functional characterization of three terpene synthases from lavender (Lavandula angustifolia) (2007), Arch. Biochem. Biophys., 465, 417-429.
[Schnee 2006] Schnee, C.; K๖llner, T.G.; Held, M.; Turlings, T.C.; Gershenzon, J.; Degenhardt, J. The products of a single maize sesquiterpene synthase form a volatile defense signal that attracts natural enemies of maize herbivores (2006), Proc. Natl. Acad. Sci. USA, 103, 1129-1134.
[Jones 2011] Jones, C.G.; Moniodis, J.; Zulak, K.G.; Scaffidi, A.; Plummer, J.A.; Ghisalberti, E.L.; Barbour, E.L.; Bohlmann, J. Sandalwood fragrance biosynthesis involves sesquiterpene synthases of both the terpene synthase (TPS)-a and TPS-b subfamilies, including santalene synthases (2011), J. Biol. Chem., 286, 17445-17454.
[Jin 2015] Jin, J.; Kim, M.J.; Dhandapani, S.; Tjhang, J.G.; Yin, J.L.; Wong, L.; Sarojam, R.; Chua, N.H.; Jang, I.C. The floral transcriptome of ylang ylang (Cananga odorata var. fruticosa) uncovers biosynthetic pathways for volatile organic compounds and a multifunctional and novel sesquiterpene synthase (2015), J. Exp. Bot., 66, 3959-3975 .
[Li 2015] Li, S.; Wang, H.; Li, F.; Chen, Z.; Li, X.; Zhu, L.; Wang, G.; Yu, J.; Huang, D.; Lang, Z. The maize transcription factor EREB58 mediates the jasmonate-induced production of sesquiterpene volatiles (2015), Plant J., 84, 296-308 .